# Sulconazole nitrate (JAN/USP)
KEGG drug D00886
Also called: Exelderm (TN)

## Properties
- Formula: C18H15Cl3N2S. HNO3
- Exact mass: 458.9978
- Mol weight: 460.76

## Efficacy
- Antifungal, Ergosterol biosynthesis inhibitor

## Diseases
- Tinea pedis
- Tinea versicolor

## Targets
- sterol 14alpha-demethylase

## Pathways of the targets
- Steroid biosynthesis (ko00100)

## Class
- Antifungal
- DG01883  Imidazole antifungal

## Classification
- Anatomical Therapeutic Chemical (ATC) classification > D DERMATOLOGICALS > D01 ANTIFUNGALS FOR DERMATOLOGICAL USE > D01A ANTIFUNGALS FOR TOPICAL USE > D01AC Imidazole and triazole derivatives > D01AC09 Sulconazole
- USP drug classification > Dermatological Agents > Topical Anti-infectives > Antifungals, Dermatological > Sulconazole
- Therapeutic category of drugs in Japan > 2  Agents affecting individual organs > 26  Epidermides > 265  Antiparasitic dermatosis agents > 2655  Imidazoles
- Classification of Japanese OTC drugs > Agents for integumentary system > 58 Ringworm drugs
- Risk category of Japanese OTC drugs > Second-class OTC drugs > Inorganic and organic chemicals > Sulconazole
- Drug groups > Antifungal > DG01883  Imidazole antifungal > DG00366  Sulconazole
- Drug classes > Antifungal > DG01883  Imidazole antifungal
- Antimicrobials > Antifungals > Ergosterol biosynthesis inhibitor > Imidazole
- Rx-to-OTC switch list in Japan [br08314.html]

## Comment
- Imidazole derivative
- Therapeutic category: 2655
- ATC code: D01AC09
- Chemical structure group: DG00366
- Product (DG00366): D00886<JP/US>

## Cross-references
- CAS: 61318-91-0
- PubChem: 7847950
- LigandBox: D00886
- NIKKAJI: J364.821D
